MNXR153113: biotin-carboxyl-carrier-protein:carbon-dioxide ligase (ADP-forming)

Reaction: hydrogencarbonate (MNXM1094693) + ATP (MNXM3) + Holo-[carboxylase] (MNXM96075) = H(+) (MNXM1) + ADP (MNXM40333) + Carboxybiotin-carboxyl-carrier protein (MNXM738259) + phosphate (MNXM9)
Mass and charge balanced.
Compounds:
- hydrogencarbonate (MNXM1094693; chebi:17544), CHO3, charge -1, SMILES [H]OC(=O)[O-]
- ATP (MNXM3; chebi:30616), C10H12N5O13P3, charge -4, SMILES NC1=NC=NC2=C1N=CN2[C@@H]1O[C@H](COP(=O)([O-])OP(=O)([O-])OP(=O)([O-])[O-])[C@@H](O)[C@H]1O
- Holo-[carboxylase] (MNXM96075; keggC:C06250), C17H27N5O4S*2, charge 0, SMILES [*]NC(=O)[C@H](CCCCNC(=O)CCCC[C@@H]1SCC2NC(=O)NC21)NC([*])=O
- H(+) (MNXM1; mnx:PROTON), H, charge 1, SMILES [H+]
- ADP (MNXM40333; chebi:456216), C10H12N5O10P2, charge -3, SMILES NC1=NC=NC2=C1N=CN2[C@@H]1O[C@H](COP(=O)([O-])OP(=O)([O-])[O-])[C@@H](O)[C@H]1O
- Carboxybiotin-carboxyl-carrier protein (MNXM738259; keggC:C04419), C18H26N5O6S*2, charge -1, SMILES [*]NC(=O)[C@H](CCCCNC(=O)CCCC[C@@H]1SCC2C1NC(=O)N2C(=O)[O-])NC([*])=O
- phosphate (MNXM9; chebi:43474), HO4P, charge -2, SMILES [H]OP(=O)([O-])[O-]
EC numbers: 6.3.4.14 (biotin carboxylase)

The same reaction in each source database:
- KEGG R04385 (biotin-carboxyl-carrier-protein:carbon-dioxide ligase (ADP-forming)): ATP + Holo-[carboxylase] + HCO3- <=> ADP + Orthophosphate + Carboxybiotin-carboxyl-carrier protein
- ModelSEED rxn06672 (biotin-carboxyl-carrier-protein:carbon-dioxide ligase (ADP-forming); R04385; biotin carboxylase): ATP + H2CO3 + Holo-[carboxylase] = ADP + Phosphate + H+ + Carboxybiotin-carboxyl-carrier protein
- ModelSEED rxn34708 (biotin carboxylase; R_BTNC; biotin-carboxyl-carrier-protein:carbon-dioxide ligase (ADP-forming)): ATP + H2CO3 + Holo-[carboxylase] = ADP + Phosphate + H+ + Carboxybiotin-carboxyl-carrier protein
